Pathway: molybdopterin biosynthesis
Organism: Pseudomonas aeruginosa (strain LESB58)

Class: Cofactor biosynthesis

Member: Cyclic pyranopterin monophosphate synthase, gene moaC (PLES_10591), UniProt B7VBJ0, EC 4.6.1.17
  (8S)-3',8-cyclo-7,8-dihydroguanosine 5'-triphosphate = cyclic pyranopterin phosphate + diphosphate [RHEA:49580]
  Evidence for the pathway: by sequence model
